MNXR111684: R08105

Reaction: NADH + H(+) + 4-Fluorocatechol = 4-Fluorocyclohexadiene-cis,cis-1,2-diol + NAD(+)
Mass and charge balanced.
Compounds:
- NADH (MNXM10; chebi:57945), C21H27N7O14P2, charge -2, SMILES NC(=O)C1=CN([C@@H]2O[C@H](COP(=O)([O-])OP(=O)([O-])OC[C@H]3O[C@@H](N4C=NC5=C4N=CN=C5N)[C@H](O)[C@@H]3O)[C@@H](O)[C@H]2O)C=CC1
- H(+) (MNXM1; mnx:PROTON), H, charge 1, SMILES [H+]
- 4-Fluorocatechol (MNXM4363; chebi:80515), C6H5FO2, charge 0, SMILES OC1=C(O)C=C(F)C=C1
- 4-Fluorocyclohexadiene-cis,cis-1,2-diol (MNXM6878; chebi:80525), C6H7FO2, charge 0, SMILES O[C@@H]1C=C(F)C=C[C@@H]1O
- NAD(+) (MNXM8; chebi:57540), C21H26N7O14P2, charge -1, SMILES NC(=O)C1=CC=C[N+]([C@@H]2O[C@H](COP(=O)([O-])OP(=O)([O-])OC[C@H]3O[C@@H](N4C=NC5=C4N=CN=C5N)[C@H](O)[C@@H]3O)[C@@H](O)[C@H]2O)=C1
EC numbers: 1.3.1.-

The same reaction in each source database:
- KEGG R08105: 4-Fluorocyclohexadiene-cis,cis-1,2-diol + NAD+ <=> 4-Fluorocatechol + NADH + H+
- ModelSEED rxn07894 (R08105): NAD + 4-Fluorocyclohexadiene-cis,cis-1,2-diol = NADH + H+ + 4-Fluorocatechol
